AIM22 (SGD:S000003582)
Organism: Saccharomyces cerevisiae S288C
Type: Gene Ontology causal activity model

Annotated activities:
- AIM22 has lipoate-protein ligase activity [PMID 19570983]
- AIM22 acts in protein lipoylation [PMID 19570983]
Other statements:
- AIM22 (located in mitochondrion) [PMID 19570983]